# PreQ1 - Pasteurellales

Organism: Pasteurellales
Source: RegPrecise 3
Regulator type: RNA regulatory element
Genomes: Haemophilus influenzae Rd KW20 (3 genes); Mannheimia succiniciproducens MBEL55E (3 genes); Haemophilus ducreyi 35000HP (3 genes); Pasteurella multocida subsp. multocida str. Pm70 (3 genes); Actinobacillus succinogenes 130Z (3 genes); Actinobacillus pleuropneumoniae serovar 7 str. AP76 (3 genes); Haemophilus parasuis SH0165 (3 genes); Aggregatibacter aphrophilus NJ8700 (3 genes)

Regulated gene orthologs, most conserved first:
- queC (Queuosine Biosynthesis QueC ATPase): 8 of 8 genomes (HI1191, MS1855, HD0558, PM0186, Asuc_2017, APP7_1153, HAPS_1387, NT05HA_0238)
- queD (Queuosine biosynthesis QueD, PTPS-I): 8 of 8 genomes (HI1190, MS1856, HD0557, PM0185, Asuc_2018, APP7_1154, HAPS_1386, NT05HA_0382)
- queE (Queuosine Biosynthesis QueE Radical SAM): 8 of 8 genomes (HI1189, MS1857, HD0556, PM0184, Asuc_2019, APP7_1155, HAPS_1385, NT05HA_0381)

Biological process: Queuosine biosynthesis
Effector: Pre-queuosine1
Regulator family: RF00522
